Reactions and enzymes of one metabolic pathway
-  (EC 3.1.2); palmitoyl-CoA hydrolase (EC 3.1.2.2) [Homo sapiens ACOT11, ACOT13, ACOT1, ACOT2, ACOT4, ACOT8, ACOT9, BAAT, ACOT7, MBLAC2, PLA2G6, PPT1; Mus musculus Acot11, Acot13, Acot1, Acot2, Acot3, Acot5, Acot8, Acot9, Baat, Acot7, Mblac2, Pla2g6; Saccharomyces cerevisiae S288C TES1; Escherichia coli K-12 tesA; Arabidopsis thaliana ACH2]; acyl-CoA hydrolase (EC 3.1.2.20) [Saccharomyces cerevisiae S288C ATF1; Escherichia coli K-12 tesB, yigI; Arabidopsis thaliana CNTE1, ACH2]; 4-hydroxybenzoyl-CoA thioesterase (EC 3.1.2.23); 1,4-dihydroxy-2-naphthoyl-CoA hydrolase (EC 3.1.2.28) [Escherichia coli K-12 menI]: 2-hydroxybenzoyl-CoA + H2O = 2-hydroxybenzoate + CoA
   note: natural substrates
   ids: MetaCyc RXN-2009; SABIO-RK 15948; BRENDA BS398642
-  (EC 1.14.14): benzoyl-CoA + dioxygen + reduced [NADPH-hemoprotein reductase] = salicyl-CoA + H2O + oxidized [NADPH-hemoprotein reductase]
   note: natural substrates, generic, protein
   ids: MetaCyc RXN-2008
Gene names in square brackets are Swiss-Prot proteins with that EC number.

Pathway: salicylate biosynthesis III (MetaCyc pathway; reactions matched in BKMS-react)